Lipoteichoic acid biosynthesis in Lactobacillus helveticus (strain DPC 4571)

Class: Cell wall biogenesis

Member: D-alanyl carrier protein, gene dltC (lhv_2058), UniProt A8YTM4
  Location: Cytoplasm
  Function: Carrier protein involved in the D-alanylation of lipoteichoic acid (LTA). The loading of thioester-linked D-alanine onto DltC is catalyzed by D-alanine--D-alanyl carrier protein ligase DltA. The DltC-carried D-alanyl group is further transferred to cell membrane phosphatidylglycerol (PG) by forming an ester bond, probably catalyzed by DltD. D-alanylation of LTA plays an important role in modulating the properties of the cell wall in Gram-positive bacteria, influencing the net charge of the cell wall.
  Evidence for the pathway: by sequence model
